Relations of Homo sapiens SMCO1 in Comparative Toxicogenomics Database, through Pathway Commons

SMCO1 is affected by Resveratrol [PMID 23557933]; benzo[a]pyrene [PMID 27901495]; doxorubicin [PMID 29803840]; sunitinib [PMID 31533062]; tebuconazole [PMID 30458266].